Organism: Sinorhizobium fredii (strain NBRC 101917 / NGR234)

Member: Cobalamin biosynthesis protein CobD, gene cobD (NGR_c18120), UniProt C3MDQ7
  Location: Cell membrane; Multi-pass membrane protein
  Function: Converts cobyric acid to cobinamide by the addition of aminopropanol on the F carboxylic group.
  Evidence for the pathway: by sequence model
Member: Cobyric acid synthase, gene cobQ (NGR_c18240), UniProt C3MDR9
  Function: Catalyzes amidations at positions B, D, E, and G on adenosylcobyrinic A,C-diamide. NH(2) groups are provided by glutamine, and one molecule of ATP is hydrogenolyzed for each amidation.
  Evidence for the pathway: by sequence model

Pathway: adenosylcobalamin biosynthesis (cofactor biosynthesis) in Sinorhizobium fredii (strain NBRC 101917 / NGR234).
